A drug

[Properties]
- Formula: C11H17N
- Exact mass: 163.1361
- Mol weight: 163.26

[Efficacy]
- Appetite suppressant

[Class]
- Gastrointestinal agent
- DG01705  Anoretic
- DG01704  Phenethylamine anorexic

Name of this drug: Etilamfetamine (INN)
KEGG drug D07114

[Classification]
- Anatomical Therapeutic Chemical (ATC) classification > A ALIMENTARY TRACT AND METABOLISM > A08 ANTIOBESITY PREPARATIONS, EXCL. DIET PRODUCTS > A08A ANTIOBESITY PREPARATIONS, EXCL. DIET PRODUCTS > A08AA Centrally acting antiobesity products > A08AA06 Etilamfetamine
- Drug groups > Gastrointestinal agent > DG01705  Anoretic > DG01704  Phenethylamine anorexic
- Narcotics and psychotropics in Japan [br08308.html] > Psychotropics by Cabinet order Article 3 (78 substances)

[Comment]
- Amfetamine derivative
- ATC code: A08AA06

[Cross-references]
- CAS: 457-87-4
- PubChem: 51091453
- LigandBox: D07114
- NIKKAJI: J5.759B
